SDF2L1: pathway-derived functional interactions
Reactome functional interaction network. Organism: Homo sapiens.

- SDF2L1 is acted on by [expression control] ATF3, BCL3, ETS1, JUN, MYC, STAT1, ZBTB7A.